swainsonine biosynthesis oxidoreductase SwnN
KEGG ortholog K23065
Symbol: SWNN
EC: 1.3.1.-

Functional classification:
  KEGG Orthology (KO) > Not Included in Pathway or Brite > Unclassified: metabolism > Enzymes with EC numbers

References:
  Cook D et al. Swainsonine Biosynthesis Genes in Diverse Symbiotic and Pathogenic Fungi. G3 (Bethesda) 7:1791-1797 (2017) PMID:28381497
